Reaction: GMP (MNXM1101285) [side 1] + GDP-alpha-D-mannose (MNXM1104188) [side 2] = GMP (MNXM1101285) [side 2] + GDP-alpha-D-mannose (MNXM1104188) [side 1]
Mass and charge balanced. Transport between compartments.
Compounds:
- GMP (MNXM1101285; chebi:58115), C10H12N5O8P, charge -2, SMILES NC1=NC2=C(N=CN2[C@@H]2O[C@H](COP(=O)([O-])[O-])[C@@H](O)[C@H]2O)C(=O)N1
- GDP-alpha-D-mannose (MNXM1104188; chebi:57527), C16H23N5O16P2, charge -2, SMILES NC1=NC2=C(N=CN2[C@@H]2O[C@H](COP(=O)([O-])OP(=O)([O-])O[C@H]3O[C@H](CO)[C@@H](O)[C@H](O)[C@@H]3O)[C@@H](O)[C@H]2O)C(=O)N1

The same reaction in each source database:
- BiGG: GMP C10H12N5O8P [cytosol] + GDP-D-mannose [Golgi] = GDP-D-mannose [cytosol] + GMP C10H12N5O8P [Golgi]
- ModelSEED: GDP-mannose [inside] + GMP [outside] = GDP-mannose [outside] + GMP [inside]

Names: GDP mannose antiport; GDP-mannose antiport; GDPMANNtg

Source identifiers: BiGG GDPMANNtg, ModelSEED rxn13296
MetaNetX MNXR144977
